Reaction catalysed:
- holo-[(phenol)carboxyphthiodiolenone synthase] + a long-chain fatty acid + ATP = a long-chain fatty acyl-[(phenol)carboxyphthiodiolenone synthase] + AMP + diphosphate
Rhea reactions: eicosanoate + holo-[(phenol)carboxyphthiodiolenone synthase] + ATP = icosanoyl-[(phenol)carboxyphthiodiolenone synthase] + AMP + diphosphate (RHEA:59156); holo-[(phenol)carboxyphthiodiolenone synthase] + docosanoate + ATP = docosanoyl-[(phenol)carboxyphthiodiolenone synthase] + AMP + diphosphate (RHEA:59160); holo-[(phenol)carboxyphthiodiolenone synthase] + a long-chain fatty acid + ATP = a long-chain fatty acyl-[(phenol)carboxyphthiodiolenone synthase] + AMP + diphosphate (RHEA:64660)
Pathways recorded on its proteins:
- Lipid metabolism; fatty acid biosynthesis (4)

Swiss-Prot proteins (4 in 4 organisms):
- Mycobacterium bovis (strain ATCC BAA-935 / AF2122/97): fadD26 (Q7TXM1)
- Mycobacterium marinum (strain ATCC BAA-535 / M): fadD26 (B2HIN2)
- Mycobacterium tuberculosis (strain ATCC 25618 / H37Rv): fadD26 (P9WQ43)
- Mycobacterium tuberculosis (strain CDC 1551 / Oshkosh): fadD26 (P9WQ42)

This is EC 6.2.1.59, long-chain fatty acid adenylase/transferase FadD26.
Other names: FadD26
Class: Ligases (EC 6.-.-.-) > Forming carbon-sulfur bonds (EC 6.2.-.-) > Acid--thiol ligases (EC 6.2.1.-)
Comments:
- The enzyme, present in pathogenic species of mycobacteria, participates in the pathway for biosynthesis of phthiocerols.
- It catalyzes the adenylation of the long-chain fatty acids arachidate (C20) or behenate (C22) and potentially the very-long-chain fatty acid lignocerate (C24).
- The activated fatty acids are then loaded to EC 2.3.1.292.
